EC 2.6.1.1: aspartate transaminase (BRENDA) (part 3 of 8)
Temperature optimum in Homo sapiens: 37 °C (assay at) [Vessal 1995]; 25 °C (assay at, coupled assay with malate dehydrogenase) [Donini 2009]; 47.5 °C [Jiang 2016]
Storage in Homo sapiens: 4°C, partially purified cytosolic isozyme, stable for 1 month, gradual decrease of activity afterwards [Vessal 1995]; -20ยฐC, 50% glycerol, 64 weeks, less than 3% loss of activity [Zou 2014]
Crystal structure in Homo sapiens: to 2.99 A resolution, space group P1, with unit-cell parameters a = 56.7, b = 76.1, c = 94.2 A, alpha =78.0, beta =85.6, gamma = 78.4° [Jiang 2016]; sitting drop vapor diffusion method, using 25% (w/v) polyethylene glycol 3350 5% (w/v) Cymal, and 0.1 M sodium acetate trihydrate (pH 4.5) [Holt 2018]
Cloning in Homo sapiens: overexpressed as His6-tagged protein in Escherichia coli cells. The production of the protein corresponding to the gene GOT1L1 encounters several problems: upon induction, multiple overexpressed protein species are detected in the cell lysate, and none of them could be purified by metal-affinity chromatography [Donini 2009]; expression in Escherichia coli [Jiang 2016, Zou 2014]; expressed in Escherichia coli One Shot BL21 (DE3) cells [Holt 2018]
Purification in Homo sapiens: partial, 404fold, cytosolic isozyme [Vessal 1995]; isoenzyme mitAAT DEAE-Sepharose column chromatography [Guidetti 2007]; HisTrap column chromatography and Sephacryl S-200 gel filtration [Holt 2018]
Application in Homo sapiens: medicine (following doxorubicin administration, triple-negative breast cancer cells, which do not express the estrogen receptor, the progesterone receptor, and the human epidermal growth factor receptor, acquire metabolic alteration, causing increased glutamine flux for the synthesis of aspartate which can be converted into oxaloacetate by GOT1. Subsequently, this oxaloacetate is converted into malate and then pyruvate, maintaining the NADP+/NADPH ratio which neutralizes doxorubicin-induced oxidative stress. Repression of GOT1 results in doxorubicin-induced formation of reactive oxygen species, thereby increasing doxorubicin sensitivity) [Yang 2016]; synthesis (codon-optimized expression in Escherichia coli with His6-tag and purification. The enzyme activity of purified aspartate aminotransferase reaches 150000 U/l. The preparation shows high stability during long-term storage at -20ยบC) [Zou 2014]
Names used in Homo sapiens: aspartate aminotransferase [Totan 2006, Paknejad 2006, Harenberg 2006, Tordjman 2007, Guidetti 2007, Khedmat 2007]; AST [Totan 2006, Paknejad 2006, Chang 2005, Khedmat 2007]; AsAT [Harenberg 2006]; AspAT [Tordjman 2007]; AAT [Guidetti 2007]; mitAAT [Guidetti 2007]; aspartate transaminase [Chang 2005]; GOT1L1 [Donini 2009]; GOT1 [Yang 2016, Holt 2018, Anglin 2018]; GOT2 [Jiang 2016]; aspartate aminotransferase 1 [Holt 2018, Anglin 2018]; glutamate oxaloacetate transaminase 1 [Holt 2018]; glutamate-oxaloacetate transaminase 1 [Anglin 2018]

Protein in Arabidopsis thaliana: 2 genotypes [Potvin 1983]; 3 genes encoding 3 different isozymes: asp1 is mitochondrial, asp3 is amyloplastidic and asp2 is cytosolic [Wilkie 1998]; studied in [Kwok 2004, Schlueter 2019]; PAT (Q9SIE1) [de la Torre 2006, Holland 2018]
Reaction and mechanism in Arabidopsis thaliana: L-aspartate + 2-oxoglutarate = oxaloacetate + L-glutamate (catalytic reaction mechanism, overview) [Holland 2018]
Natural substrates and products in Arabidopsis thaliana: L-aspartate + 2-oxoglutarate -> oxaloacetate + L-glutamate [Potvin 1983, Wilkie 1998]; L-aspartate + 2-oxoglutarate <=> oxaloacetate + L-glutamate [Schlueter 2019, Holland 2018]
Substrates and products in Arabidopsis thaliana: L-aspartate + 2-oxoglutarate <=> oxaloacetate + L-glutamate [Wilkie 1998]; L-aspartate + 2-oxoglutarate -> oxaloacetate + L-glutamate [de la Torre 2006]; no enzyme activity is detectable in the presence of glutamine, asparagine, alanine, histidine, leucine, methionine, lysine, arginine, tryptophan, tyrosine, phenylalanine or kynureine [de la Torre 2006]
Cofactors in Arabidopsis thaliana: pyridoxal 5'-phosphate (essential) [de la Torre 2006]; pyridoxal 5'-phosphate [Schlueter 2019]; pyridoxal 5'-phosphate (PLP, dependent on, PLP is bound in the active site of each chain in the wild-type structure. In the AtPAT crystal structure, PLP is covalently linked to the epsilon-nitrogen of Lys306 to form the internal aldimine (i.e. Schiff base). Trp193 and Ile274 position the ring of PLP through pi-pi stacking and van der Waals interactions, respectively. The pyridine ring nitrogen of PLP forms a charge-charge interaction with the side chain of Asp272) [Holland 2018]
Inhibitors (-) in Arabidopsis thaliana: cysteine (dokcing sturdy with wild-type and mutant enzymes) [Holland 2018]
KM in Arabidopsis thaliana: kinetics [Wilkie 1998]; steady-state kinetics analysis [Holland 2018]; 0.46 mM for 2-oxoglutarate (pH 7.5, 25°C, recombinant mutant T84V) [Holland 2018]; 1 mM for 2-oxoglutarate (pH 7.5, 25°C, recombinant mutant E108K) [Holland 2018]; 1.1 mM for 2-oxoglutarate (pH 7.5, 25°C, recombinant wild-type enzyme) [Holland 2018]; 1.2 mM for 2-oxoglutarate (pH 7.5, 25°C, recombinant mutant A168G) [Holland 2018]; 1.6 mM for L-aspartate (pH 7.5, 25°C, recombinant mutant T84V) [Holland 2018]; 1.9 mM for L-aspartate (pH 7.5, 25°C, recombinant wild-type enzyme) [Holland 2018]; 2.8 mM for L-aspartate (pH 7.5, 25°C, recombinant mutant E108K) [Holland 2018]; 3.8 mM for L-aspartate (pH 7.5, 25°C, recombinant mutant A168G) [Holland 2018]
kcat in Arabidopsis thaliana: 176 s-1 for 2-oxoglutarate (isozyme AAT5, pH 8.0, 25°C) [Wilkie 1998]; 205 s-1 for 2-oxoglutarate (isozyme AAT1, pH 8.0, 25°C) [Wilkie 1998]; 217 s-1 for 2-oxoglutarate (isozyme AAT2, pH 8.0, 25°C) [Wilkie 1998]; 279 s-1 for oxaloacetate (isozyme AAT5, pH 8.0, 25°C) [Wilkie 1998]; 319 s-1 for oxaloacetate (isozyme AAT1, pH 8.0, 25°C) [Wilkie 1998]; 574 s-1 for oxaloacetate (isozyme AAT2, pH 8.0, 25°C) [Wilkie 1998]; 1.83 s-1 for 2-oxoglutarate (pH 7.5, 25°C, recombinant mutant T84V) [Holland 2018]; 1.83 s-1 for L-aspartate (pH 7.5, 25°C, recombinant mutant T84V) [Holland 2018]; 4.83 s-1 for L-aspartate (pH 7.5, 25°C, recombinant mutant A168G) [Holland 2018]; 7.83 s-1 for 2-oxoglutarate (pH 7.5, 25°C, recombinant mutant A168G) [Holland 2018]; 8.33 s-1 for 2-oxoglutarate (pH 7.5, 25°C, recombinant mutant E108K) [Holland 2018]; 8.33 s-1 for L-aspartate (pH 7.5, 25°C, recombinant mutant E108K) [Holland 2018]; 9.33 s-1 for L-aspartate (pH 7.5, 25°C, recombinant wild-type enzyme) [Holland 2018]; 10.16 s-1 for 2-oxoglutarate (pH 7.5, 25°C, recombinant wild-type enzyme) [Holland 2018]
kcat/KM in Arabidopsis thaliana: 1.14 mM-1 s-1 for L-aspartate (pH 7.5, 25°C, recombinant mutant T84V) [Holland 2018]; 1.27 mM-1 s-1 for L-aspartate (pH 7.5, 25°C, recombinant mutant A168G) [Holland 2018]; 2.98 mM-1 s-1 for L-aspartate (pH 7.5, 25°C, recombinant mutant E108K) [Holland 2018]; 3.98 mM-1 s-1 for 2-oxoglutarate (pH 7.5, 25°C, recombinant mutant T84V) [Holland 2018]; 4.91 mM-1 s-1 for L-aspartate (pH 7.5, 25°C, recombinant wild-type enzyme) [Holland 2018]; 6.53 mM-1 s-1 for 2-oxoglutarate (pH 7.5, 25°C, recombinant mutant A168G) [Holland 2018]; 8.33 mM-1 s-1 for 2-oxoglutarate (pH 7.5, 25°C, recombinant mutant E108K) [Holland 2018]; 9.24 mM-1 s-1 for 2-oxoglutarate (pH 7.5, 25°C, recombinant wild-type enzyme) [Holland 2018]
Specific activity in Arabidopsis thaliana: activity of recombinant isozymes from different E. coli host strains [Wilkie 1998]; 165 µmol/min/mg (purified recombinant isozyme AAT5) [Wilkie 1998]; 454 µmol/min/mg (recombinant purified isozyme AAT1) [Wilkie 1998]; 2934 µmol/min/mg (recombinant purified isozyme AAT2) [Wilkie 1998]
Function in Arabidopsis thaliana: key residues, such as Glu108, are involved in both keto acid and amino acid substrate specificities and probably contribute to the evolution of PAT activity among class Ibeta AAT enzymes, ligand binding study, molecular mechanisms underlying recognition of keto acid and amino acid substrates, overview. Lys306 is the catalytic Lys in AtPAT [Holland 2018]
Localisation in Arabidopsis thaliana: amyloplast (isozyme AAT5) [Wilkie 1998]; cytosol (isozyme AAT2) [Wilkie 1998]; mitochondrion (isozyme AAT1) [Wilkie 1998]; plastid (nuclear-encoded protein that is translated on cytosolic ribosomes and subsequently imported into plastids) [Kwok 2004]; cytosol [de la Torre 2006]; mitochondrion [de la Torre 2006, Schlueter 2019]; cytoplasm [Schlueter 2019]; plastid [Schlueter 2019]
Source tissue in Arabidopsis thaliana: leaf (cytosolic, mitochondrial and amyloplastidic isozymes) [Wilkie 1998]; leaf [Schlueter 2019]
Variants in Arabidopsis thaliana: A168G (site-directed mutagenesis, altered substrate binding kinetics compared to wild-type) [Holland 2018]; E108K (site-directed mutagenesis, altered substrate binding kinetics compared to wild-type) [Holland 2018]; K169S (site-directed mutagenesis, inactive with aspartate and glutamate) [Holland 2018]; K169V (site-directed mutagenesis, inactive with glutamate, altered substrate binding kinetics compared to wild-type) [Holland 2018]; K306A (site-directed mutagenesis, structure comparison with wild-type, overview. The alanine substitution of Lys306 prevents Schiff base formation with the cofactor, inactive mutant) [Holland 2018]; R445G (site-directed mutagenesis, inactive mutant) [Holland 2018]; T84V (site-directed mutagenesis, altered substrate binding kinetics compared to wild-type) [Holland 2018]; T84V/K169V (site-directed mutagenesis, altered substrate binding kinetics compared to wild-type) [Holland 2018]
Subunits in Arabidopsis thaliana: x * 44000-45000, isoymes AAT1, AAT2 and AAT5, SDS-PAGE [Wilkie 1998]; homodimer (AtPAT crystallizes as a homodimer. Each monomer of AtPAT consists of 15 alpha-helices and 9 beta-strands divided between two structural domains. The N-terminal domain (Lys115-Leu353) contains two sets of three alpha-helices surrounding six parallel and one anti-parallel beta-strand. Two additional alpha-helices in the PLP-binding pocket, as well as the alpha-helix connecting the N- and C-terminal domains, complete the N-terminal domain. The smaller C-terminal domain contains part of the N-terminal region (Ser71-Pro114) and residues Gly354 through Leu469, totaling five alpha-helices and two beta-strands. The N-terminal flexible loop (Ser71-Ser82) and features of the N-terminal domain form the dimer interface) [Holland 2018]
Molecular weight in Arabidopsis thaliana: 52800 Da (calculated from amino acid sequence) [de la Torre 2006]; 53000 Da (SDS-PAGE) [de la Torre 2006]
pH optimum in Arabidopsis thaliana: 8 (assay at) [Wilkie 1998]; 7.5 (assay at) [Holland 2018]
Temperature optimum in Arabidopsis thaliana: 25 °C (assay at) [Wilkie 1998, Holland 2018]
Thermal stability in Arabidopsis thaliana: no difference in thermostability between plants of genotypes acclimated at 4 different thermoperiods [Potvin 1983]
Crystal structure in Arabidopsis thaliana: AtPAT wild-type enzyme and K306A, T84V, and T84V/K169V mutant enzymes in complex with either 2-oxoglutarate or pyridoxamine 5'-phosphate and glutamate, X-ray diffraction structure determination and analysis at 1.4-3.0 A resolution, molecular replacement [Holland 2018]
Cloning in Arabidopsis thaliana: AAT1, AAT2, and AAT5, overexpression in Escherichia coli strains [Wilkie 1998]; aspartate aminotransferase construct consists of the Arabidopsis thaliana ASP5 coding region followed by mGFP5. This construct is designated SP5:GFP. GFP is fused to the carboxy-terminus of ASP5 to preserve the cleavage site between the ASP5 transit peptide and mature protein, thus ensuring proper plastid import and processing. A five amino acid linker peptide (GSGGG) is inserted between ASP5 and GFP to promote proper folding and activity of both proteins. The constructs are introduced into Nicotiana tabacum cv. Samsun NN via Agrobacterium-mediated transformation of leaf strips. ASP5:GFP is present in stromules of Nicotiana tabacum. Arabidopsis thaliana ASP5, with GFP fused to its carboxy-terminus, can interact with itself and with the Nicotiana tabacum AAT3 to form enzymes that are functional in vitro [Kwok 2004]
Purification in Arabidopsis thaliana: recombinant isozymes AAT1, AAT2 and AAT5 from Escherichia coli [Wilkie 1998]
Names used in Arabidopsis thaliana: AAT3 [Kwok 2004]; plastid aspartate aminotransferase [Kwok 2004]; AAT [de la Torre 2006]; aspartate aminotransferase [de la Torre 2006, Schlueter 2019]; Asp AT [Schlueter 2019]; aspartate AT [Schlueter 2019]; AtPAT [Holland 2018]; bifunctional aspartate aminotransferase and glutamate/aspartate-prephenate aminotransferase (UniProt) [Holland 2018]; class Ibeta AAT [Holland 2018]; cf. EC 2.6.1.78 and EC 2.6.1.79 [Holland 2018]; Pat [Holland 2018]; prephenate aminotransferase [Holland 2018]

Protein in Saccharolobus solfataricus: aspC (P14909) [Marino 1988, Birolo 1991, Arnone 1992a, Zappacosta 1994, Arnone 1997]; Q9UWM3 [Cubellis 1989]; studied in [Arnone 1992b, Cubellis 1993]
Reaction and mechanism in Saccharolobus solfataricus: L-aspartate + 2-oxoglutarate = oxaloacetate + L-glutamate (bi bi ping pong reaction kinetic) [Marino 1988]
Natural substrates and products in Saccharolobus solfataricus: L-aspartate + 2-oxoglutarate -> oxaloacetate + L-glutamate [Marino 1988]
Substrates and products in Saccharolobus solfataricus: L-aspartate + 2-oxoglutarate -> oxaloacetate + L-glutamate (48% of the activity with cysteine sulfinic acid) [Marino 1988]; L-cysteine sulfinic acid + 2-oxoglutarate -> 2-oxo-3-sulfinopropionic acid + L-glutamate [Marino 1988, Birolo 1991, Arnone 1992a, Arnone 1997, Arnone 1992b]; L-glutamate + 2-oxoglutarate -> 2-oxoglutarate + L-glutamate (25% of the activity with cysteine sulfinic acid) [Marino 1988]; L-alanine + 2-oxoglutarate -> pyruvate + L-glutamate (activity is not affected by the presence of formate) [Birolo 1991]; L-aspartate + 2-oxoglutarate -> oxaloacetate + L-glutamate (aspartate aminotransferase from Sulfolobus solfataricus does not possess any arginine residue exposed to chemical modifications responsible for the binding of omega-carboxylate of the substrates) [Birolo 1991]; L-aspartate + 2-oxoglutarate -> oxaloacetate + L-glutamate [Cubellis 1993]
Cofactors in Saccharolobus solfataricus: pyridoxal 5'-phosphate (a pyridoxal 5'-phosphate protein) [Marino 1988]; pyridoxal 5'-phosphate (1 mol of pyridoxal phosphate per mol of subunit) [Marino 1988]; pyridoxal 5'-phosphate (apoenzyme can be reconstituted with pyridoxamine 5phosphate and/or pyridoxal 5'-phosphate, each subunit binding 1 mol of coenzym) [Marino 1988]; pyridoxamine 5'-phosphate (1 mol per mol of subunit) [Marino 1988]; pyridoxamine 5'-phosphate (reverse reaction) [Marino 1988]; pyridoxal 5'-phosphate [Birolo 1991]
KM in Saccharolobus solfataricus: 0.25 mM for L-aspartate (60°C) [Birolo 1991]; 140 mM for L-alanine (60°C) [Birolo 1991]; 0.22 mM for 2-oxoglutarate (pH 8.5, 60°C, recombinant enzyme) [Arnone 1992b]; 2.05 mM for L-cysteine sulfinic acid (pH 8.5, 60°C, recombinant enzyme) [Arnone 1992b]
Specific activity in Saccharolobus solfataricus: 84 µmol/min/mg (purified enzyme) [Marino 1988]; 93 µmol/min/mg (pH 8.5, 60°C, recombinant enzyme) [Arnone 1992b]
Post-translational modification in Saccharolobus solfataricus: side-chain modification (two partially modified lysine residues at positions 202 and 384 converted to their N-epsilon-methyl derivatives) [Zappacosta 1994]
Subunits in Saccharolobus solfataricus: dimer (2 * 53000, SDS-PAGE) [Marino 1988]; dimer (2 * 53000) [Marino 1988]; x * 45705, calculated from sequence [Cubellis 1989]; dimer [Arnone 1997]; x * 53000, SDS-PAGE [Arnone 1992b]
Molecular weight in Saccharolobus solfataricus: 53000 Da (2 * 53000, SDS-PAGE) [Marino 1988]; 53000 Da (2 * 53000) [Marino 1988]; 108000 Da (gel filtration) [Marino 1988]; 45705 Da (x * 45705, calculated from sequence) [Cubellis 1989]; 45620 Da (electrospray mass spectrometry) [Zappacosta 1994]; 53000 Da (x * 53000, SDS-PAGE) [Arnone 1992b]; 120000 Da (gel filtration) [Arnone 1992b]
pH optimum in Saccharolobus solfataricus: 8.5 (assay at) [Marino 1988]
pH range in Saccharolobus solfataricus: 5.5-9.5 (no definite pH optimum) [Marino 1988]
Temperature optimum in Saccharolobus solfataricus: 60 °C (assay at) [Marino 1988, Arnone 1992b]; 95 °C (above) [Marino 1988]; 100 °C [Arnone 1997]
Temperature range in Saccharolobus solfataricus: 25-95 °C [Marino 1988]
pI in Saccharolobus solfataricus: 6.3-6.8 (microheterogenity of purified enzyme) [Marino 1988]; 6.3 (microheterogeneity when submitted to chromatofocusing and/or isoelectric focusing analysis. Two main bands having pI = 6.8 and 6.3 are observed) [Marino 1988]; 6.8 (microheterogeneity when submitted to chromatofocusing and/or isoelectric focusing analysis. Two main bands having pI = 6.8 and 6.3 are observed) [Marino 1988]; 6.3 (isoelectric focusing, pH range 4.0-7.5, recombinant enzyme) [Arnone 1992b]
pH stability in Saccharolobus solfataricus: 5 (irreversible inactivation) [Marino 1988]; 6-9 (stable) [Marino 1988]
Thermal stability in Saccharolobus solfataricus: 90 °C (6 h, stable) [Marino 1988]; 100 °C (t1/2: 2 h) [Marino 1988]; 100 °C (2 h, 50% inactivation) [Marino 1988]; structural stability of the enzyme is investigated by coupling isothermally and thermally induced denaturation studies to molecular modeling. Gel filtration analysis indicates that the enzyme unfolds with an N2 reversible 2D mechanism. In the molecular model, a cluster of hydrophobic residues is shown at the interface between the subunits of the enzyme and suggests this cluster as a structural feature stabilizing the enzyme quaternary structure [Arnone 1997]; 100 °C (the enzyme retains its structure at 100°C) [Arnone 1997]; 100 °C (enzymes starts to precipitate at temperatures above 100°C) [Arnone 1992b]; thermophilicity, short-term and long-term thermostability of isoenzymes are independently evaluated and the influence of a cysteine residue on the three properties is assessed [Cubellis 1993]
Stability in Saccharolobus solfataricus: AspATSs, when incubated at 37°C in the presence of trypsin, is cleaved after Lys32 and Lys33 and looses its activity. At 37°C, substrates are not able to protect the enzyme from proteolysis, while at 75°C the presence of substrates lowers the inactivation rate about 4fold [Arnone 1992a]; presence of substrates renders AspATSs less sensitive to thermolysin, possibly by inducing a conformational transition [Arnone 1992a]
Organic solvents in Saccharolobus solfataricus: guanidine-HCl (4.0-6.0 M, 1 h, complete denaturation. SsAspAT is fully unfolded in the presence of denaturant concentrations higher than 3.5 M) [Arnone 1997]; guanidine-HCl (at 25°C, the enzyme from Sulfolobus solfataricus is less resistant to guanidinium chloride-induced denaturation than the cytosolic mesophilic aspartate aminotransferase from pig heart) [Arnone 1997]
Cloning in Saccharolobus solfataricus: expression in Escherichia coli [Arnone 1992b]
Purification in Saccharolobus solfataricus: 840fold [Marino 1988]; recombinant protein [Arnone 1997]
Renaturation in Saccharolobus solfataricus: reconstitution of holoenzyme with pyridoxal 5'-phosphate or pyridoxamine 5'-phosphate [Marino 1988]; refolding of SsAspAT can be accelerated by increasing the temperature from 25 to 50°C. Although refolding is faster at 50°C (35% of native enzyme) the highest yield of renaturation is obtained at 37°C (70% reactivation), similar to the yield of 65% of initial activity that is obtained at 25°C [Arnone 1997]
Names used in Saccharolobus solfataricus: aspartate aminotransferase [Arnone 1992a, Arnone 1997]; AspATSs [Arnone 1992a, Arnone 1992b]; SsAspAT [Arnone 1997]; AspAT [Cubellis 1993]

Protein in Lupinus albus: cv. Estoril; 2 isozymes: AAT1 and AAT2 [Martins 2001, Martins 2002]
Reaction and mechanism in Lupinus albus: L-aspartate + 2-oxoglutarate = oxaloacetate + L-glutamate (bi bi ping pong reaction kinetic) [Martins 2001]
Natural substrates and products in Lupinus albus: L-aspartate + 2-oxoglutarate -> oxaloacetate + L-glutamate (enzyme plays an important role in numerous metabolic processes) [Martins 2001]; L-aspartate + 2-oxoglutarate -> oxaloacetate + L-glutamate [Martins 2002]
Substrates and products in Lupinus albus: L-2-amino-4-methoxy-4-oxobutanoic acid + 2-oxoglutarate -> 4-methoxy-2,4-dioxobutanoic acid + L-glutamate (isozymes AAT1 and AAT2, the latter shows lower activity) [Martins 2001]; L-2-amino-4-methoxy-4-oxobutanoic acid + oxaloacetate -> 4-methoxy-2,4-dioxobutanoic acid + L-aspartate (isozymes AAT1 and AAT2, low activity) [Martins 2001]; L-aspartate + 2-oxoglutarate <=> oxaloacetate + L-glutamate [Martins 2001, Martins 2002]; L-cysteic acid + 2-oxoglutarate -> 2-oxo-3-sulfopropionate + L-glutamate (no activity) [Martins 2001]; substrate specificity [Martins 2001]; poor substrates are: glyoxylic acid, pyruvate, succinate, maleate, L-asparagine, L-glutamine, L-alanine, glycine [Martins 2001]; no activity with L-2-amino-5-methoxy-5-oxopentanoic acid, fumarate, hydroxypyruvate, glutarate, L-proline, L-arginine, and L-lysine [Martins 2001]
Inhibitors (-) in Lupinus albus: fumarate (competitive) [Martins 2001]; Glutarate (isozyme AAT1: competitive) [Martins 2001]; L-2-amino-5-methoxy-5-oxopentanoic acid (only isozyme AAT2, competitive against L-asparate) [Martins 2001]; L-cysteic acid (competitive) [Martins 2001]; malate (competitive) [Martins 2001]; Maleate [Martins 2001]; succinate (competitive) [Martins 2001]; L-glutamate (isozyme AAT1 and AAT2, product inhibition) [Martins 2002]; oxaloacetate (isozyme AAT1 and AAT2, product inhibition) [Martins 2002]
Ki in Lupinus albus: 1.21 mM for Maleate (isozyme AAT2, versus 2-oxoglutarate, 25°C) [Martins 2001]; 1.4 mM for Maleate (isozyme AAT1, versus 2-oxoglutarate, 25°C) [Martins 2001]; 6.78 mM for fumarate (isozyme AAT2, 25°C, versus 2-oxoglutarate) [Martins 2001]; 8.5 mM for Maleate (isozyme AAT2, versus L-aspartate, 25°C) [Martins 2001]; 8.86 mM for succinate (isozyme AAT2, 25°C, versus 2-oxoglutarate) [Martins 2001]; 10.58 mM for Maleate (AAT1, versus L-aspartate, 25°C) [Martins 2001]; 10.66 mM for succinate (isozyme AAT1, 25°C, versus 2-oxoglutarate) [Martins 2001]; 15.05 mM for Glutarate (isozyme AAT1, 25°C, versus 2-oxoglutarate) [Martins 2001]; 16.29 mM for L-cysteinic acid (isozyme AAT1, 25°C, versus 2-oxoglutarate) [Martins 2001]; 16.84 mM for succinate (isozyme AAT2, 25°C, versus L-aspartate) [Martins 2001]; 20.73 mM for L-cysteinic acid (isozyme AAT2, 25°C, versus 2-oxoglutarate) [Martins 2001]; 24.59 mM for fumarate (isozyme AAT1, 25°C, versus 2-oxoglutarate) [Martins 2001]; 25.85 mM for L-2-amino-5-methoxy-5-oxopentanoic acid (isozyme AAT2, 25°C, versus 2-oxoglutarate) [Martins 2001]; 26.55 mM for Glutarate (isozyme AAT1, 25°C, versus L-aspartate) [Martins 2001]; 33.72 mM for fumarate (isozyme AAT2, 25°C, versus L-aspartate) [Martins 2001]; 36.89 mM for succinate (isozyme AAT1, 25°C, versus L-aspartate) [Martins 2001]; 44.12 mM for fumarate (isozyme AAT1, 25°C, versus L-aspartate) [Martins 2001]; 97.63 mM for L-cysteinic acid (isozyme AAT1, 25°C, versus L-aspartate) [Martins 2001]; 150.8 mM for L-cysteinic acid (isozyme AAT2, 25°C, versus L-aspartate) [Martins 2001]; 0.005 mM for oxaloacetate (isozyme AAT1, competitive versus 2-oxoglutarate) [Martins 2002]; 0.024 mM for oxaloacetate (isozyme AAT2, noncompetitive versus L-aspartate) [Martins 2002]; 0.026 mM for oxaloacetate (isozyme AAT2, competitive versus 2-oxoglutarate) [Martins 2002]; 0.03 mM for oxaloacetate (isozyme AAT1, noncompetitive versus L-aspartate) [Martins 2002]; 10.5 mM for L-glutamate (isozyme AAT1, competitive versus L-aspartate) [Martins 2002]; 11.1 mM for L-glutamate (isozyme AAT1, noncompetitive versus 2-oxoglutarate) [Martins 2002]; 16 mM for L-glutamate (isozyme AAT2, noncompetitive versus 2-oxoglutarate) [Martins 2002]; 30 mM for L-glutamate (isozyme AAT2, competitive versus L-aspartate) [Martins 2002]
KM in Lupinus albus: 4.1 mM for L-2-amino-4-methoxy-4-oxobutanoic acid (isozyme AAT2, 25°C) [Martins 2001]; 20.3 mM for L-2-amino-4-methoxy-4-oxobutanoic acid (isozyme AAT1, 25°C) [Martins 2001]
Source tissue in Lupinus albus: leaf (isozymes AAT1 and AAT2) [Martins 2001, Martins 2002]
Subunits in Lupinus albus: dimer (2 * 54800, isozyme AAT2, SDS-PAGE) [Martins 2002]; dimer (2 * 52200, isozyme AAT1, SDS-PAGE) [Martins 2002]
Molecular weight in Lupinus albus: 52200 Da (2 * 52200, isozyme AAT1, SDS-PAGE) [Martins 2002]; 54800 Da (2 * 54800, isozyme AAT2, SDS-PAGE) [Martins 2002]; 88000 Da (isozyme AAT1, gel filtration) [Martins 2002]; 92000 Da (isozyme AAT2, gel filtration) [Martins 2002]; 112000 Da (isozyme AAT1, native PAGE) [Martins 2002]; 136000 Da (isozyme AAT2, native PAGE) [Martins 2002]
pH optimum in Lupinus albus: 7.5-8.5 (isozyme AAT1) [Martins 2002]; 8.5-9.5 (isozyme AAT2) [Martins 2002]
Temperature optimum in Lupinus albus: 25 °C (assay at) [Martins 2001]; 65 °C [Martins 2002]
pI in Lupinus albus: 5.54 (isozyme AAT1) [Martins 2002]; 5.79 (isozyme AAT2) [Martins 2002]
Thermal stability in Lupinus albus: 50 °C (isozyme AAT1 t1/2: 3.6 min, isozyme AAT2 t1/2: 41.2 min) [Martins 2002]; 65 °C (inactivation, isozymes AAT 1 and 2) [Martins 2002]
Purification in Lupinus albus: isozymes AAT1 and AAT2 [Martins 2001, Martins 2002]

References:
[Potvin 1983] Potvin, C.; Simon, J.P.; Blanchard, M.H. Thermal properties of NAD malate dehydrogenase and glutamate oxaloacetate transaminase in two genotypes of Arabidopsis thaliana (Cruciferae) from contrasting environments (1983), Plant Sci. Lett., 31, 35-47.
[Marino 1988] Marino, G.; Nitti, G.; Arnone, M.I.; Sannia, G.; Gambacorta, A.; De Rosa, M. Purification and characterization of aspartate aminotransferase from the thermoacidophilic archaebacterium Sulfolobus solfataricus (1988), J. Biol. Chem., 263, 12305-12309.
[Vessal 1995] Vessal, M.; Taher, M. Partial purification and kinetic properties of human placental cytosolic aspartate transaminase (1995), Comp. Biochem. Physiol. B, 110, 431-437.
[Wilkie 1998] Wilkie, S.E.; Warren, M.J. Recombinant expression, purification, and characterization of three isoenzymes of aspartate aminotransferase from Arabidopsis thaliana (1998), Protein Expr. Purif., 12, 381-389.
[Martins 2001] Martins, L.L.; Mourato, M.P.; de Varennes, A. Effects of substrate structural analogues on the enzymatic activities of aspartate aminotransferase isoenzymes (2001), J. Enzyme Inhib., 16, 251-257.
[Martins 2002] Martins, M.L.; Mourato, M.P.; de Varennes e Mendonca, A.P. Characterization of aspartate aminotransferase isoenzymes from leaves of Lupinus albus L. cv Estoril (2002), J. Biochem. Mol. Biol., 35, 220-227.
[Kwok 2004] Kwok, E.Y.; Hanson, M.R. GFP-labelled Rubisco and aspartate aminotransferase are present in plastid stromules and traffic between plastids (2004), J. Exp. Bot., 55, 595-604.
[Totan 2006] Totan, A.; Greabu, M.; Totan, C.; Spinu, T. Salivary aspartate aminotransferase, alanine aminotransferase and alkaline phosphatase: possible markers in periodontal diseases? (2006), Clin. Chem. Lab. Med., 44, 612-615.
[Paknejad 2006] Paknejad, M.; Emtiaz, S.; Khoobyari, M.M.; Gharb, M.T.; Yazdi, M.T. Analysis of aspartate aminotransferase and alkaline phosphatase in crevicular fluid from implants with and without peri-implantitis (2006), Implant Dent., 15, 62-69.
[Harenberg 2006] Harenberg, J.; Joerg, I.; Weiss, C. Observations of alanine aminotransferase and aspartate aminotransferase in THRIVE studies treated orally with ximelagatran (2006), Int. J. Toxicol., 25, 165-169.
[Tordjman 2007] Tordjman, J.; Leroyer, S.; Chauvet, G.; Quette, J.; Chauvet, C.; Tomkiewicz, C.; Chapron, C.; Barouki, R.; Forest, C.; Aggerbeck, M.; Antoine, B. Cytosolic aspartate aminotransferase: A new partner in adipocyte glyceroneogenesis and an atypical target of thiazolidinedione (2007), J. Biol. Chem., 282, 23591-23602.
[Guidetti 2007] Guidetti, P.; Amori, L.; Sapko, M.T.; Okuno, E.; Schwarcz, R. Mitochondrial aspartate aminotransferase: a third kynurenate-producing enzyme in the mammalian brain (2007), J. Neurochem., 102, 103-111.
[de la Torre 2006] de la Torre, F.; De Santis, L.; Suarez, M.F.; Crespillo, R.; Canovas, F.M. Identification and functional analysis of a prokaryotic-type aspartate aminotransferase: implications for plant amino acid metabolism (2006), Plant J., 46, 414-425.
[Chang 2005] Chang, M.L.; Yang, C.W.; Chen, J.C.; Ho, Y.P.; Pan, M.J.; Lin, C.H.; Lin, D.Y. Disproportional exaggerated aspartate transaminase is a useful prognostic parameter in late leptospirosis (2005), World J. Gastroenterol., 11, 5553-5556.
[Khedmat 2007] Khedmat, H.; Fallahian, F.; Abolghasemi, H.; Hajibeigi, B.; Attarchi, Z.; Alaeddini, F.; Holisaz, M.T.; Pourali, M.; Sharifi, S.; Zarei, N. Serum gamma-glutamyltransferase, alanine aminotransferase, and aspartate aminotransferase activity in Iranian healthy blood donor men (2007), World J. Gastroenterol., 13, 889-894.
[Birolo 1991] Birolo, L.; Arnone, M.I.; Cubellis, M.V.; Andreotti, G.; Nitti, G.; Marino, G.; Sannia, G. The active site of Sulfolobus solfataricus aspartate aminotransferase. (1991), Biochim. Biophys. Acta, 1080, 198-204.
[Cubellis 1989] Cubellis, M.V.; Rozzo, C.; Nitti, G.; Arnone, M.I.; Marino, G.; Sannia, G. Cloning and sequencing of the gene coding for aspartate aminotransferase from the thermoacidophilic archaebacterium Sulfolobus solfataricus. (1989), Eur. J. Biochem., 186, 375-381.
[Arnone 1992a] Arnone, M.I.; Birolo, L.; Giamberini, M.; Cubellis, M.V.; Nitti, G.; Sannia, G.; Marino, G. Limited proteolysis as a probe of conformational changes in aspartate aminotransferase from Sulfolobus solfataricus. (1992), Eur. J. Biochem., 204, 1183-1189.
[Zappacosta 1994] Zappacosta, F.; Sannia, G.; Savoy, L.A.; Marino, G.; Pucci, P. Post-translational modifications in aspartate aminotransferase from Sulfolobus solfataricus. Detection of N-epsilon-methyllysines by mass spectrometry. (1994), Eur. J. Biochem., 222, 761-767.
[Arnone 1997] Arnone, M.I.; Birolo, L.; Pascarella, S.; Cubellis, M.V.; Bossa, F.; Sannia, G.; Marino, G. Stability of aspartate aminotransferase from Sulfolobus solfataricus. (1997), Protein Eng., 10, 237-248.
[Arnone 1992b] Arnone, M.I.; Birolo, L.; Cubellis, M.V.; Nitti, G.; Marino, G.; Sannia, G. Expression of a hyperthermophilic aspartate aminotransferase in Escherichia coli (1992), Biochim. Biophys. Acta, 1160, 206-212.
[Cubellis 1993] Cubellis, M.V.; Arnone, M.I.; Birolo, L.; Sannia, G.; Marino, G. Comparative studies on thermophilicity and thermostability of aspartate aminotransferases (1993), Biotechnol. Appl. Biochem., 18, 417-425.
[Donini 2009] Donini, S.; Ferrari, M.; Fedeli, C.; Faini, M.; Lamberto, I.; Marletta, A.S.; Mellini, L.; Panini, M.; Percudani, R.; Pollegioni, L.; Caldinelli, L.; Petrucco, S.; Peracchi, A. Recombinant production of eight human cytosolic aminotransferases and assessment of their potential involvement in glyoxylate metabolism (2009), Biochem. J., 422, 265-272.
[Yang 2016] Yang, Y. Enhancing doxorubicin efficacy through inhibition of aspartate transaminase in triple-negative breast cancer cells (2016), Biochem. Biophys. Res. Commun., 473, 1295-1300.
[Jiang 2016] Jiang, X.; Wang, J.; Chang, H.; Zhou, Y. Recombinant expression, purification and crystallographic studies of the mature form of human mitochondrial aspartate aminotransferase (2016), Biosci. Trends, 10, 79-84.
[Zou 2014] Zou, L.; Zhao, H.; Wang, D.; Wang, M.; Zhang, C.; Xiao, F. Expression and purification of a functional recombinant aspartate aminotransferase (AST) from Escherichia coli (2014), J. Microbiol. Biotechnol., 24, 998-1003.
[Holt 2018] Holt, M.C.; Assar, Z.; Beheshti Zavareh, R.; Lin, L.; Anglin, J.; Mashadova, O.; Haldar, D.; Mullarky, E.; Kremer, D.M.; Cantley, L.C.; Kimmelman, A.C.; Stein, A.J.; Lairson, L.L.; Lyssiotis, C.A. Biochemical characterization and structure-based mutational analysis provide insight into the binding and mechanism of action of novel aspartate aminotransferase inhibitors (2018), Biochemistry, 57, 6604-6614 .
[Anglin 2018] Anglin, J.; Zavareh, R.B.; Sander, P.N.; Haldar, D.; Mullarky, E.; Cantley, L.C.; Kimmelman, A.C.; Lyssiotis, C.A.; Lairson, L.L. Discovery and optimization of aspartate aminotransferase 1 inhibitors to target redox balance in pancreatic ductal adenocarcinoma (2018), Bioorg. Med. Chem. Lett., 28, 2675-2678 .
[Schlueter 2019] Schlueter, U.; Braeutigam, A.; Droz, J.M.; Schwender, J.; Weber, A.P.M. The role of alanine and aspartate aminotransferases in C4 photosynthesis (2019), Plant Biol., 21 Suppl 1, 64-76 .
[Holland 2018] Holland, C.K.; Berkovich, D.A.; Kohn, M.L.; Maeda, H.; Jez, J.M. Structural basis for substrate recognition and inhibition of prephenate aminotransferase from Arabidopsis (2018), Plant J., 94, 304-314 .